ABI1+BRK1+CYFIP2+NCKAP1+WASF1
Organism: Homo sapiens
Identifier: complex of Q8IZP0_Q8WUW1_Q92558_Q96F07_Q9Y2A7

Regulation collected from pathway and interaction resources:
- Signalling regulators without a cited paper, each activates ABI1+BRK1+CYFIP2+NCKAP1+WASF1: ARF1, RAC1 [KEGG-MEDICUS]

Intercellular roles and location: intracellular